Reaction: 3-nitrophenol (MNXM14595) + beta-D-xylose (MNXM5071) = 3-Nitrophenyl-beta-D-xylopyranoside (MNXM164254) + H2O (WATER)
Not balanced or not checked.
Compounds:
- 3-nitrophenol (MNXM14595; chebi:34346), C6H5NO3, charge 0, SMILES O=[N+]([O-])C1=CC=CC(O)=C1
- beta-D-xylose (MNXM5071; chebi:28161), C5H10O5, charge 0, SMILES O[C@@H]1[C@@H](O)[C@H](O)OC[C@H]1O
- 3-Nitrophenyl-beta-D-xylopyranoside (MNXM164254; sabiorkM:21034)
- H2O (WATER; mnx:WATER), H2O, charge 0, SMILES [H]O[H]

The same reaction in each source database:
- SABIO-RK: H2O + 3-Nitrophenyl-beta-D-xylopyranoside = beta-D-Xylose + 3-Nitrophenol

Names: xylan 1,4-beta-xylosidase
EC numbers: 3.2.1.37 (xylan 1,4-beta-xylosidase)
Source identifiers: SABIO-RK 6980
MetaNetX MNXR133097
